N(7)-methylguanine-tRNA biosynthesis in Brugia malayi (Filarial nematode worm)

Class: tRNA modification

Member: tRNA (guanine-N(7)-)-methyltransferase, gene Bm1_01445, UniProt A8NFF0, EC 2.1.1.33
  guanosine(46) in tRNA + S-adenosyl-L-methionine = N(7)-methylguanosine(46) in tRNA + S-adenosyl-L-homocysteine [RHEA:42708]
  Location: Nucleus
  Evidence for the pathway: by sequence model
